tetrapyrrole biosynthesis II

Organism: Homo sapiens
Source: HumanCyc (Pathway Commons 12) PWY-5189

Tetrapyrrole compounds include four rings of the pyrrole type, generally linked together by single-atom bridges between the α positions of the five-membered pyrrole rings. Tetrapyrroles usually function as a metal-binding cofactor in many important enzymes, proteins and pigments, such as heme, chlorophyll, cobalamine (vitamin B12), siroheme, and cofator F430.

Steps in order:

Step 1. glycine + succinyl-CoA + H+ → CO2 + 5-amino-levulinate + coenzyme A
Inputs: H+ + succinyl-CoA + gly
Outputs: coenzyme A + CO2 + 5-amino-levulinate
Location: cytosol
Catalysed by: 5 aminolevulinic acid synthase erythroid specific mitochondrial precursor | ALAS-E (ALAS2) [mitochondrion] | ALAS-H (ALAS1) [mitochondrion] (EC 2.3.1.37)
Where:
  gly = glycine
Followed by: step 2

Step 2. 2 5-amino-levulinate → porphobilinogen + 2 H2O + H+
Inputs: 2 5-amino-levulinate
Outputs: porphobilinogen + H+ + 2 H2O
Location: cytosol
Catalysed by: ALADH (EC 4.2.1.24)
Followed by: step 3

Step 3. 4 porphobilinogen + H2O → 4 ammonia + hydroxymethylbilane + 4 H+
Inputs: 4 porphobilinogen + H2O
Outputs: 4 ammonia + hydroxymethylbilane + 4 H+
Location: cytosol
Catalysed by: HMBS (EC 2.5.1.61)
Where:
  hydroxymethylbilane = preuroporphyrinogen
Followed by: step 4

Step 4. hydroxymethylbilane → uroporphyrinogen-III + H2O
Inputs: hydroxymethylbilane
Outputs: uroporphyrinogen-III + H2O
Location: cytosol
Catalysed by: UROS (EC 4.2.1.75)

Members (6): 5 aminolevulinic acid synthase erythroid specific mitochondrial precursor, ALAD, ALAS1, ALAS2, HMBS, UROS